# zupT

Organism: Escherichia coli K-12 MG1655
Source: RegulonDB 14.5
Location: 3182550-3183323, forward strand
Promoter sequences: the transcription start is the capital letter

Genes in order:
1. zupT (b3040): divalent metal ion transporter ZupT

Transcription units:
- zupT, from promoter zupTp, start -117 from zupT, sequence cctaaaaacaatgctggcatacgtgttgaagacatgatgatatccttaactaaaggtgtcAttttgatatcctcacaatac. Weak evidence.
